Organism: Mus musculus (Mouse)

Member: Hormone-sensitive lipase, gene Lipe, UniProt P54310, EC 3.1.1.79, 3.1.1.23
  a diacylglycerol + H2O = a monoacylglycerol + a fatty acid + H(+) [RHEA:32731] PMID:20625037, PMID:23066022
  a triacylglycerol + H2O = a diacylglycerol + a fatty acid + H(+) [RHEA:12044] PMID:15550674
  a monoacylglycerol + H2O = glycerol + a fatty acid + H(+) [RHEA:15245] PMID:21454566
  Hydrolyzes glycerol monoesters of long-chain fatty acids. PMID:21454566
  cholesteryl (9Z-octadecenoate) + H2O => cholesterol + (9Z)-octadecenoate + H(+) [RHEA:33875] PMID:15550674, PMID:20625037
  all-trans-retinyl hexadecanoate + H2O => all-trans-retinol + hexadecanoate + H(+) [RHEA:13933] PMID:15550674
  1,2-di-(9Z-octadecenoyl)-glycerol + H2O => (9Z-octadecenoyl)-glycerol + (9Z)-octadecenoate + H(+) [RHEA:38455] PMID:20625037, PMID:23066022
  2-(5Z,8Z,11Z,14Z-eicosatetraenoyl)-glycerol + H2O => glycerol + (5Z,8Z,11Z,14Z)-eicosatetraenoate + H(+) [RHEA:26132] PMID:21454566
  1-(9Z-octadecenoyl)-glycerol + H2O => glycerol + (9Z)-octadecenoate + H(+) [RHEA:38487] PMID:21454566
  2-(9Z-octadecenoyl)-glycerol + H2O => glycerol + (9Z)-octadecenoate + H(+) [RHEA:38491] PMID:21454566
  1-O-hexadecyl-2-acetyl-sn-glycerol + H2O => 1-O-hexadecyl-sn-glycerol + acetate + H(+) [RHEA:38563] PMID:20625037
  1,2-di-(9Z-octadecenoyl)-sn-glycerol + H2O => (9Z-octadecenoyl)-glycerol + (9Z)-octadecenoate + H(+) [RHEA:39935] PMID:23066022
  1,3-di-(9Z-octadecenoyl)-glycerol + H2O => 1-(9Z-octadecenoyl)-glycerol + (9Z)-octadecenoate + H(+) [RHEA:39939] PMID:23066022
  1,2,3-tri-(9Z-octadecenoyl)-glycerol + H2O => 1,2-di-(9Z-octadecenoyl)-glycerol + (9Z)-octadecenoate + H(+) [RHEA:38379]
  2,3-di-(9Z)-octadecenoyl-sn-glycerol + H2O => 2-(9Z-octadecenoyl)-glycerol + (9Z)-octadecenoate + H(+) [RHEA:38383]
  1,2,3-tri-(9Z-octadecenoyl)-glycerol + H2O => di-(9Z)-octadecenoylglycerol + (9Z)-octadecenoate + H(+) [RHEA:38575]
  1,2-di-(9Z-octadecenoyl)-glycerol + H2O => 2-(9Z-octadecenoyl)-glycerol + (9Z)-octadecenoate + H(+) [RHEA:38659]
  Location: Cell membrane. Membrane, caveola. Cytoplasm, cytosol. Lipid droplet
  Function: Lipase with broad substrate specificity, catalyzing the hydrolysis of triacylglycerols (TAGs), diacylglycerols (DAGs), monoacylglycerols (MAGs), cholesteryl esters and retinyl esters (PubMed:15550674, PubMed:20625037, PubMed:21454566, PubMed:23066022, PubMed:23291629). Shows a preferential hydrolysis of DAGs over TAGs and MAGs and of the fatty acid (FA) esters at the sn-1 and sn-2 positions of the glycerol backbone in TAGs (By similarity). Preferentially hydrolyzes FA esters at the sn-3 position of the glycerol backbone in DAGs (PubMed:23066022). Catalyzes the hydrolysis of 2-arachidonoylglycerol, an endocannabinoid and of 2-acetyl monoalkylglycerol ether, the penultimate precursor of the pathway for de novo synthesis of platelet-activating factor (PubMed:20625037, PubMed:21454566). In adipose tissue and heart, it primarily hydrolyzes stored triglycerides to free fatty acids, while in steroidogenic tissues, it principally converts cholesteryl esters to free cholesterol for steroid hormone production (By similarity).
Member: Monoglyceride lipase, gene Mgll, UniProt O35678, EC 3.1.1.23
  Hydrolyzes glycerol monoesters of long-chain fatty acids. PMID:18096503, PMID:20554061, PMID:21454566, PMID:9341166
  a 1-acylglycerol + H2O => glycerol + a fatty acid + H(+) [RHEA:34019] PMID:20554061, PMID:21454566
  a 2-acylglycerol + H2O => glycerol + a fatty acid + H(+) [RHEA:44688] PMID:18096503, PMID:20554061
  2-(5Z,8Z,11Z,14Z-eicosatetraenoyl)-glycerol + H2O => glycerol + (5Z,8Z,11Z,14Z)-eicosatetraenoate + H(+) [RHEA:26132] PMID:18096503
  1-octanoylglycerol + H2O => octanoate + glycerol + H(+) [RHEA:44328]
  1-decanoylglycerol + H2O => decanoate + glycerol + H(+) [RHEA:44320]
  1-dodecanoylglycerol + H2O => dodecanoate + glycerol + H(+) [RHEA:44316]
  1-tetradecanoylglycerol + H2O => tetradecanoate + glycerol + H(+) [RHEA:44312]
  2-hexadecanoylglycerol + H2O => glycerol + hexadecanoate + H(+) [RHEA:39963] PMID:20554061
  1-(9Z-octadecenoyl)-glycerol + H2O => glycerol + (9Z)-octadecenoate + H(+) [RHEA:38487] PMID:20554061, PMID:21454566
  2-(9Z-octadecenoyl)-glycerol + H2O => glycerol + (9Z)-octadecenoate + H(+) [RHEA:38491]
  2-(9Z,12Z-octadecadienoyl)-glycerol + H2O => (9Z,12Z)-octadecadienoate + glycerol + H(+) [RHEA:44732]
  1-(5Z,8Z,11Z,14Z-eicosatetraenoyl)-glycerol + H2O => glycerol + (5Z,8Z,11Z,14Z)-eicosatetraenoate + H(+) [RHEA:44728]
  1-(9Z,12Z-octadecadienoyl)-glycerol + H2O => (9Z,12Z)-octadecadienoate + glycerol + H(+) [RHEA:48428]
  1-hexadecanoylglycerol + H2O => glycerol + hexadecanoate + H(+) [RHEA:39959] PMID:20554061
  1-octadecanoylglycerol + H2O => octadecanoate + glycerol + H(+) [RHEA:38363]
  prostaglandin E2 1-glyceryl ester + H2O => prostaglandin E2 + glycerol + H(+) [RHEA:48296]
  prostaglandin D2-1-glycerol ester + H2O => prostaglandin D2 + glycerol + H(+) [RHEA:45412]
  2-glyceryl-15-deoxy-Delta(12,14)-prostaglandin J2 + H2O => 15-deoxy-Delta(12,14)-prostaglandin J2 + glycerol + H(+) [RHEA:45416]
  prostaglandin F2alpha 1-glyceryl ester + H2O => prostaglandin F2alpha + glycerol + H(+) [RHEA:48300]
  Location: Cytoplasm, cytosol. Membrane; Peripheral membrane protein
  Function: Converts monoacylglycerides to free fatty acids and glycerol (PubMed:17700715, PubMed:18096503, PubMed:19029917, PubMed:20554061, PubMed:20729846, PubMed:21454566, PubMed:9341166). Hydrolyzes the endocannabinoid 2-arachidonoylglycerol, and thereby contributes to the regulation of endocannabinoid signaling, nociperception and perception of pain (PubMed:17700715, PubMed:18096503, PubMed:19029917, PubMed:20554061, PubMed:20729846, PubMed:21454566, PubMed:9341166). Regulates the levels of fatty acids that serve as signaling molecules and promote cancer cell migration, invasion and tumor growth (By similarity).
  Evidence for the pathway: experimental (PMID:18096503, PMID:9341166)
Member: Pancreatic lipase-related protein 2, gene Pnliprp2, UniProt P17892, EC 3.1.1.26, 3.1.1.3
  a triacylglycerol + H2O => a diacylglycerol + a fatty acid + H(+) [RHEA:12044] PMID:21382969
  a 1,2-diacyl-3-O-(beta-D-galactosyl)-sn-glycerol + 2 H2O => 3-beta-D-galactosyl-sn-glycerol + 2 a fatty acid + 2 H(+) [RHEA:13189]
  1,2,3-tri-(9Z-octadecenoyl)-glycerol + H2O => di-(9Z)-octadecenoylglycerol + (9Z)-octadecenoate + H(+) [RHEA:38575] PMID:21382969
  di-(9Z)-octadecenoylglycerol + H2O => (9Z-octadecenoyl)-glycerol + (9Z)-octadecenoate + H(+) [RHEA:47868]
  (9Z-octadecenoyl)-glycerol + H2O => glycerol + (9Z)-octadecenoate + H(+) [RHEA:39955]
  1-(9Z-octadecenoyl)-glycerol + H2O => glycerol + (9Z)-octadecenoate + H(+) [RHEA:38487]
  1,2,3-tripropanoylglycerol + H2O => dipropanoylglycerol + propanoate + H(+) [RHEA:48024]
  1,2,3-tributanoylglycerol + H2O => dibutanoylglycerol + butanoate + H(+) [RHEA:40475] PMID:21382969
  1,2,3-trioctanoylglycerol + H2O => dioctanoylglycerol + octanoate + H(+) [RHEA:47864] PMID:21382969
  1,2-didecanoylglycerol + H2O => decanoylglycerol + decanoate + H(+) [RHEA:48596]
  long chain 1,2-diacyl-3-O-beta-D-galactosyl-sn-glycerol + H2O => long chain acyl-3-O-beta-D-galactosyl-sn-glycerol + a fatty acid + H(+) [RHEA:48700]
  1,2-dioctanoyl-3-O-beta-D-galactosyl-sn-glycerol + H2O => octanoyl-3-(beta-D-galactosyl)-sn-glycerol + octanoate + H(+) [RHEA:48696]
  1,2-didodecanoyl-3-beta-D-galactosyl-sn-glycerol + H2O => dodecanoyl-3-beta-D-galactosyl-sn-glycerol + dodecanoate + H(+) [RHEA:48540]
  1-beta-D-galactosyl-2,3-didodecanoyl-sn-glycerol + H2O => 1-beta-D-galactosyl-dodecanoyl-sn-glycerol + dodecanoate + H(+) [RHEA:48536]
  a 1,2-diacyl-3-O-[alpha-D-galactosyl-(1->6)-beta-D-galactosyl]-sn-glycerol + H2O => acyl-3-O-[alpha-D-galactosyl-(1->6)-beta-D-galactosyl]-sn-glycerol + a fatty acid + H(+) [RHEA:48372]
  long chain 1,2-diacyl-3-O-[alpha-D-galactosyl-(1->6)-beta-D-galactosyl]-sn-glycerol + H2O => long chain acyl-3-O-[alpha-D-galactosyl-(1->6)-beta-D-galactosyl]-sn-glycerol + a fatty acid + H(+) [RHEA:48708]
  1,2-dioctanoyl-3-O-[alpha-D-galactosyl-(1->6)-beta-D-galactosyl]-sn-glycerol + H2O => octanoyl-3-O-[alpha-D-galactosyl-(1->6)-beta-D-galactosyl]-sn-glycerol + octanoate + H(+) [RHEA:48692]
  1,2-didodecanoyl-3-O-[alpha-D-galactosyl-(1->6)-beta-D-galactosyl]-sn-glycerol + H2O => dodecanoyl-3-O-[alpha-D-galactosyl-(1->6)-beta-D-galactosyl]-sn-glycerol + dodecanoate + H(+) [RHEA:48516]
  a 1,2-diacyl-sn-glycero-3-phosphocholine + H2O => a monoacyl-sn-glycero-3-phosphocholine + a fatty acid + H(+) [RHEA:44664]
  Regulation: CLPS stimulates triacylglycerol lipase activity (PubMed:21382969, PubMed:2302735). Triacylglycerol lipase activity is not inhibited by increasing bile salt concentration (PubMed:21382969).
  Location: Secreted. Zymogen granule membrane; Peripheral membrane protein. Cell projection, neuron projection
  Function: Lipase that primarily hydrolyzes triglycerides and galactosylglycerides (PubMed:21382969, PubMed:9813028). In neonates, may play a major role in pancreatic digestion of dietary fats such as milk fat globules enriched in long-chain triglycerides (PubMed:9813028). Hydrolyzes short-, medium- and long-chain fatty acyls in triglycerides without apparent positional specificity (PubMed:21382969). Can completely deacylate triacylglycerols (By similarity). When the liver matures and bile salt synthesis increases, likely functions mainly as a galactolipase and monoacylglycerol lipase. Hydrolyzes monogalactosyldiglycerols (MGDG) and digalactosyldiacylglycerols (DGDG) present in a plant-based diet, releasing long-chain polyunsaturated fatty acids (By similarity). Hydrolyzes medium- and long-chain fatty acyls in galactolipids (By similarity). May act together with LIPF to hydrolyze partially digested triglycerides (By similarity). Hydrolyzes long-chain monoglycerides with high efficiency (By similarity). In cytotoxic T cells, contributes to perforin-dependent cell lysis, but is unlikely to mediate direct cytotoxicity (PubMed:19451396, PubMed:2302735, PubMed:9813028). Also has low phospholipase activity (By similarity). In neurons, required for the localization of the phospholipid 1-oleoyl-2-palmitoyl-PC (OPPC) to neurite tips through acyl chain remodeling of membrane phospholipids (By similarity). The resulting OPPC-rich lipid membrane domain recruits the t-SNARE protein STX4 by selectively interacting with the STX4 transmembrane domain and this promotes surface expression of the dopamine transporter SLC6A3/DAT at neurite tips by facilitating fusion of SLC6A3-containing transport vesicles with the plasma membrane (By similarity).
  Evidence for the pathway: by similarity
Member: Patatin-like phospholipase domain-containing protein 2, gene Pnpla2, UniProt Q8BJ56, EC 3.1.1.3, 3.1.1.4
  a triacylglycerol + H2O => a diacylglycerol + a fatty acid + H(+) [RHEA:12044] PMID:15337759, PMID:15550674, PMID:16150821, PMID:16675698, PMID:16679289, PMID:17074755, PMID:17114792, PMID:23066022
  a triacylglycerol + H2O => a 1,2-diacylglycerol + a fatty acid + H(+) [RHEA:35667] PMID:23066022
  a triacylglycerol + H2O => a 1,3-diacylglycerol + a fatty acid + H(+) [RHEA:38495] PMID:23066022
  a triacyl-sn-glycerol + H2O => a 2,3-diacyl-sn-glycerol + a fatty acid + H(+) [RHEA:38499] PMID:23066022
  a triacyl-sn-glycerol + H2O => a 1,3-diacyl-sn-glycerol + a fatty acid + H(+) [RHEA:43732] PMID:23066022
  1,2,3-tri-(9Z-octadecenoyl)-glycerol + H2O => 1,3-di-(9Z-octadecenoyl)-glycerol + (9Z)-octadecenoate + H(+) [RHEA:38387] PMID:23066022
  1,2,3-tri-(9Z)-hexadecenoylglycerol + H2O => 1,3-di-(9Z)-hexadecenoylglycerol + (9Z)-hexadecenoate + H(+) [RHEA:38395] PMID:23066022
  1,2,3-tri-(9Z,12Z)-octadecadienoylglycerol + H2O => 1,3-di-(9Z,12Z)-octadecadienoylglycerol + (9Z,12Z)-octadecadienoate + H(+) [RHEA:38403] PMID:23066022
  1,2,3-tri-(9Z,12Z,15Z)-octadecatrienoylglycerol + H2O => 1,3-di-(9Z,12Z,15Z)-octadecatrienoylglycerol + (9Z,12Z,15Z)-octadecatrienoate + H(+) [RHEA:38411] PMID:23066022
  1,3-di-(9Z)-octadecenoyl-2-hexadecanoylglycerol + H2O => 1,3-di-(9Z-octadecenoyl)-glycerol + hexadecanoate + H(+) [RHEA:38419] PMID:23066022
  1,2-di-(9Z)-octadecenoyl-3-hexadecanoyl-sn-glycerol + H2O => 1-(9Z)-octadecenoyl-3-hexadecanoyl-sn-glycerol + (9Z)-octadecenoate + H(+) [RHEA:38423] PMID:23066022
  1-hexadecanoyl-2,3-di-(9Z)-octadecenoyl-sn-glycerol + H2O => 1-hexadecanoyl-3-(9Z)-octadecenoyl-sn-glycerol + (9Z)-octadecenoate + H(+) [RHEA:38647] PMID:23066022
  1,2,3-tri-(9Z-octadecenoyl)-glycerol + H2O => 2,3-di-(9Z)-octadecenoyl-sn-glycerol + (9Z)-octadecenoate + H(+) [RHEA:38391] PMID:23066022
  1,2,3-tri-(9Z)-hexadecenoylglycerol + H2O => 2,3-di-(9Z)-hexadecenoyl-sn-glycerol + (9Z)-hexadecenoate + H(+) [RHEA:38399] PMID:23066022
  1,2,3-tri-(9Z,12Z)-octadecadienoylglycerol + H2O => 2,3-di-(9Z,12Z)-octadecadienoyl-sn-glycerol + (9Z,12Z)-octadecadienoate + H(+) [RHEA:38407] PMID:23066022
  1,2,3-tri-(9Z,12Z,15Z)-octadecatrienoylglycerol + H2O => 2,3-di-(9Z,12Z,15Z)-octadecatrienoyl-sn-glycerol + (9Z,12Z,15Z)-octadecatrienoate + H(+) [RHEA:38415] PMID:23066022
  1,3-di-(9Z)-octadecenoyl-2-hexadecanoylglycerol + H2O => 2-hexadecanoyl-3-(9Z)-octadecenoyl-sn-glycerol + (9Z)-octadecenoate + H(+) [RHEA:38431] PMID:23066022
  1-hexadecanoyl-2,3-di-(9Z)-octadecenoyl-sn-glycerol + H2O => 2,3-di-(9Z)-octadecenoyl-sn-glycerol + hexadecanoate + H(+) [RHEA:38427] PMID:23066022
  1,2-di-(9Z)-octadecenoyl-3-hexadecanoyl-sn-glycerol + H2O => 2-(9Z-octadecenoyl)-3-hexadecanoyl-sn-glycerol + (9Z)-octadecenoate + H(+) [RHEA:38643] PMID:23066022
  1,2,3-tri-(9Z-octadecenoyl)-glycerol + H2O => 1,2-di-(9Z-octadecenoyl)-glycerol + (9Z)-octadecenoate + H(+) [RHEA:38379]
  a 1-acylglycerol + a 1,3-diacylglycerol => a triacylglycerol + glycerol [RHEA:44440]
  a 1-acylglycerol + a 1,2-diacylglycerol => a triacylglycerol + glycerol [RHEA:44436]
  2 a 1-acylglycerol => a 1,2-diacylglycerol + glycerol [RHEA:44432]
  a triacylglycerol + all-trans-retinol => an all-trans-retinyl ester + a diacylglycerol [RHEA:44676]
  1-(9Z-octadecenoyl)-glycerol + 1,3-di-(9Z-octadecenoyl)-glycerol => 1,2,3-tri-(9Z-octadecenoyl)-glycerol + glycerol [RHEA:38331]
  1-(9Z-octadecenoyl)-glycerol + 1,2-di-(9Z-octadecenoyl)-glycerol => 1,2,3-tri-(9Z-octadecenoyl)-glycerol + glycerol [RHEA:38327]
  2 1-(9Z-octadecenoyl)-glycerol => 1,2-di-(9Z-octadecenoyl)-glycerol + glycerol [RHEA:38323]
  1,2,3-tri-(9Z-octadecenoyl)-glycerol + all-trans-retinol => all-trans-retinyl 9Z-octadecenoate + di-(9Z)-octadecenoylglycerol [RHEA:39987]
  a 1,2-diacyl-sn-glycero-3-phosphocholine + H2O => a 1-acyl-sn-glycero-3-phosphocholine + a fatty acid + H(+) [RHEA:15801]
  1,2,3-tri-(9Z-octadecenoyl)-glycerol + 9-hydroxy-octadecanoate = 9-(9Z-octadecenoyloxy)-octadecanoate + 2,3-di-(9Z)-octadecenoyl-sn-glycerol [RHEA:75011] PMID:35676490
  1-hexadecanoyl-2,3-di-(9Z)-octadecenoyl-sn-glycerol + 9-hydroxy-octadecanoate = 9-hexadecanoyloxy-octadecanoate + 2,3-di-(9Z)-octadecenoyl-sn-glycerol [RHEA:75015] PMID:35676490
  1,2,3-tri-(10Z)-heptadecenoylglycerol + 9-hydroxy-octadecanoate = 2,3-di-(10Z-heptadecenoyl)-sn-glycerol + 9-(10Z-heptadecenoyloxy)-octadecanoate [RHEA:75019] PMID:35676490
  1,2,3-tri-(9Z,12Z)-octadecadienoylglycerol + 9-hydroxy-octadecanoate = 2,3-di-(9Z,12Z)-octadecadienoyl-sn-glycerol + 9-(9Z,12Z-octadecadienoyloxy)-octadecanoate [RHEA:75023] PMID:35676490
  1,2,3-tri-(9Z)-hexadecenoylglycerol + 9-hydroxy-octadecanoate = 2,3-di-(9Z)-hexadecenoyl-sn-glycerol + 9-(9Z-hexadecenoyloxy)-octadecanoate [RHEA:75027] PMID:35676490
  9-hydroxy-octadecanoate + 1,2-di-(9Z-octadecenoyl)-sn-glycerol = 9-(9Z-octadecenoyloxy)-octadecanoate + 2-(9Z-octadecenoyl)-glycerol [RHEA:75031] PMID:35676490
  1-hexadecanoyl-2,3-di-(9Z)-octadecenoyl-sn-glycerol + 9-hydroxy-octadecanoate = 1-hexadecanoyl-3-(9Z)-octadecenoyl-sn-glycerol + 9-(9Z-octadecenoyloxy)-octadecanoate [RHEA:75035] PMID:35676490
  Regulation: Stimulated by PKA-dependent PLIN phosphorylation.
  Location: Lipid droplet. Cell membrane; Multi-pass membrane protein. Cytoplasm
  Function: Catalyzes the initial step in triglyceride hydrolysis in adipocyte and non-adipocyte lipid droplets (PubMed:15337759, PubMed:15550674, PubMed:16150821, PubMed:16675698, PubMed:16679289, PubMed:17074755, PubMed:17114792, PubMed:23066022). Exhibits a strong preference for the hydrolysis of long-chain fatty acid esters at the sn-2 position of the glycerol backbone and acts coordinately with LIPE/HLS and DGAT2 within the lipolytic cascade (PubMed:23066022). Also possesses acylglycerol transacylase and phospholipase A2 activities (By similarity). Transfers fatty acid from triglyceride to retinol, hydrolyzes retinylesters, and generates 1,3-diacylglycerol from triglycerides (By similarity). Regulates adiposome size and may be involved in the degradation of adiposomes (By similarity). Catalyzes the formation of an ester bond between hydroxy fatty acids and fatty acids derived from triglycerides or diglycerides to generate fatty acid esters of hydroxy fatty acids (FAHFAs) in adipocytes (PubMed:35676490). Acts antagonistically with LDAH in regulation of cellular lipid stores (By similarity). Inhibits LDAH-stimulated lipid droplet fusion (By similarity). May play an important role in energy homeostasis (PubMed:16675698). May play a role in the response of the organism to starvation, enhancing hydrolysis of triglycerides and providing free fatty acids to other tissues to be oxidized in situations of energy depletion (PubMed:15337759).

Pathway: triacylglycerol degradation (glycerolipid metabolism) in Mus musculus (Mouse).
